# Esomeprazole sodium (USAN)
KEGG drug D04056
Also called: Nexium IV (TN)

Properties
- Formula: C17H18N3O3S. Na
- Exact mass: 367.0967
- Mol weight: 367.40

Efficacy
- Antisecretory (gastric acid), Anti-ulcerative, Proton pump inhibitor

Diseases
- Gastroesophageal reflux disease
- Gastric or duodenal ulcers

Targets
- ATP4

Pathways of the targets
- Collecting duct acid secretion (hsa04966)
- Gastric acid secretion (hsa04971)

Metabolism
- Enzyme: CYP2C19; CYP3A4

Class
- Gastrointestinal agent
- DG01975  Agents for peptic ulcer
- DG01646  Proton pump inhibitor (PPI)
- Metabolizing enzyme substrate
- DG01639  CYP2C19 substrate
- DG01633  CYP3A/CYP3A4 substrate
- DG02913  CYP3A4 substrate

Classification
- Anatomical Therapeutic Chemical (ATC) classification > A ALIMENTARY TRACT AND METABOLISM > A02 DRUGS FOR ACID RELATED DISORDERS > A02B DRUGS FOR PEPTIC ULCER AND GASTRO-OESOPHAGEAL REFLUX DISEASE (GORD) > A02BC Proton pump inhibitors > A02BC05 Esomeprazole
- USP drug classification > Gastrointestinal Agents > Proton Pump Inhibitors > Esomeprazole
- Drug groups > Gastrointestinal agent > DG01975  Agents for peptic ulcer > DG01646  Proton pump inhibitor (PPI) > DG00023  Esomeprazole
- Drug groups > Metabolizing enzyme substrate > DG01639  CYP2C19 substrate > DG00023  Esomeprazole
- Drug groups > Metabolizing enzyme substrate > DG01633  CYP3A/CYP3A4 substrate > DG02913  CYP3A4 substrate > DG00023  Esomeprazole
- Target-based classification of drugs > Enzymes > Hydrolases (EC3) > ATPase > ATP4
- Drug metabolizing enzymes and transporters [br08309.html] > Drug metabolizing enzymes
- Pharmacogenomic biomarkers [br08341.html] > Polymorphisms and mutations affecting drug response

Comment
- Benzimidazole derivative
- ATC code: A02BC05
- Chemical structure group: DG00023
- Product (DG00023): D01984<JP/US> D04056<US> D10120<US> D11114<US>

Cross-references
- CAS: 161796-78-7
- PubChem: 17398018
- LigandBox: D04056
